EC 3.2.1.3: glucan 1,4-alpha-glucosidase (BRENDA) (part 11 of 16)

Protein in Saccharolobus solfataricus: SSO0990 (Q97ZD0) (gene ssg) [Kim 2004]; studied in [Kumar 2009]
Reaction and mechanism in Saccharolobus solfataricus: (alpha-D-glucopyranosyl-(1-4))n-alpha-D-glucopyranose + H2O = (alpha-D-glucopyranosyl-(1-4))n-1-alpha-D-glucopyranose + beta-D-glucopyranose (reaction mechanism depends on the substrate, i.e. hydrolysis or transglycosylation, overview) [Kim 2004]
Substrates and products in Saccharolobus solfataricus: maltooligomers + H2O <=> ? + beta-D-glucose (substrate specificity) [Kim 2004]; maltotriose + H2O <=> maltose + beta-D-glucose (exoglycosidic hydrolysis of terminal glucose in forward reaction, preferred substrate, synthesis of isomaltose from beta-D-glucose in the reverse reaction with low activity; product: anomeric product configuration analysis at 80°C) [Kim 2004]; bifunctional enzyme performing hydrolysis or transglycosylation depending on the substrate [Kim 2004]; p-nitrophenyl-alpha-D-glucopyranoside + H2O -> p-nitrophenol + D-glucose [Kumar 2009]
Metals and ions in Saccharolobus solfataricus: Ba2+ (stimulates activity) [Kumar 2009]; Ca2+ (stimulates activity) [Kumar 2009]; Co2+ (stimulates activity) [Kumar 2009]; Cu2+ (inhibitor and activator) [Kumar 2009]; Fe2+ (stimulates activity) [Kumar 2009]; Mg2+ (stimulates activity) [Kumar 2009]; Mn2+ (inhibitor and activator) [Kumar 2009]; Na+ (stimulates activity) [Kumar 2009]; Sn2+ (stimulates activity) [Kumar 2009]; Zn2+ (inhibitor and activator) [Kumar 2009]
Inhibitors (-) in Saccharolobus solfataricus: 1,2,7-trihydroxyindolizidine [Kumar 2009]; 1,7-dihydroxyindolizidine [Kumar 2009]; 1-deoxynojirimycin [Kumar 2009]; 2-Amino-2-ethyl-1,3-propanediol [Kumar 2009]; 2-epilentiginosine [Kumar 2009]; 4-chloromercuribenzoate [Kumar 2009]; Ag+ [Kumar 2009]; Al3+ [Kumar 2009]; alpha-cyclodextrin [Kumar 2009]; amino alcohols [Kumar 2009]; beta-cyclodextrin [Kumar 2009]; Ca2+ [Kumar 2009]; castanospermine [Kumar 2009]; Cd2+ [Kumar 2009]; Cu2+ [Kumar 2009]; EDTA [Kumar 2009]; Fe3+ [Kumar 2009]; gamma-cyclodextrin [Kumar 2009]; Guanidine-HCl [Kumar 2009]; Hg2+ [Kumar 2009]; iodoacetate [Kumar 2009]; lentiginosine [Kumar 2009]; maltitol [Kumar 2009]; Mn2+ [Kumar 2009]; N-bromosuccinimide [Kumar 2009]; Ni2+ [Kumar 2009]; Pb2+ [Kumar 2009]; trestatin [Kumar 2009]; Tris [Kumar 2009]; Urea [Kumar 2009]; Zn2+ [Kumar 2009]
kcat in Saccharolobus solfataricus: substrate specificity [Kim 2004]
Specific activity in Saccharolobus solfataricus: 56.3 µmol/min/mg (purified recombinant enzyme) [Kim 2004]
Subunits in Saccharolobus solfataricus: tetramer [Kim 2004]
Molecular weight in Saccharolobus solfataricus: 65000 Da (SDS-PAGE, assumed) [Kumar 2009]
pH optimum in Saccharolobus solfataricus: 5.5 [Kim 2004]
pH range in Saccharolobus solfataricus: 4-8 [Kim 2004]
Temperature optimum in Saccharolobus solfataricus: 90 °C [Kim 2004]
Temperature range in Saccharolobus solfataricus: 60-100 °C (90% of maximal activity at 80°C, low activity at 100°C) [Kim 2004]
Cloning in Saccharolobus solfataricus: gene ssg, phylogenetic analysis, expression in Escherichia coli [Kim 2004]
Purification in Saccharolobus solfataricus: recombinant enzyme 80.9fold from Escherichia coli by heat treatment at 70°C, hydrophobic interaction chromatography, and gel filtration [Kim 2004]; gel permeation [Kumar 2009]
Application in Saccharolobus solfataricus: biotechnology (the enzyme is potentially useful in improvement of industrial starch processing by eliminating the need to adjust both pH and temperature) [Kim 2004]; food industry (ethanol production, production of sugars) [Kumar 2009]
Names used in Saccharolobus solfataricus: glucoamylase [Kim 2004, Kumar 2009]; SSG [Kim 2004]

Protein in Mucor javanicus: studied in [Norouzian 2005, Kumar 2009]
Reaction and mechanism in Mucor javanicus: (alpha-D-glucopyranosyl-(1-4))n-alpha-D-glucopyranose + H2O = (alpha-D-glucopyranosyl-(1-4))n-1-alpha-D-glucopyranose + beta-D-glucopyranose (cleavage of alpha-1,4-linkages is preferred to cleavage of alpha-1,6-linkages) [Norouzian 2005]
Natural substrates and products in Mucor javanicus: starch + H2O -> beta-D-glucose + ? (the starch binding domain of glucoamylase plays an active role in hydrolyzing raw starch and supports the enzyme adsorption to the cell wall where local increase of enzyme concentration may result in enhanced glucose flow to the cell) [Norouzian 2005]; starch + H2O -> starch + beta-D-glucose (the enzyme is required for degradation of raw starch) [Norouzian 2005]
Substrates and products in Mucor javanicus: starch + H2O -> beta-D-glucose + ? (the enzyme hydrolyzes alpha-1,4 glycosidic linkages in raw, sparsely soluble or soluble starches and related oligosaccharides with the inversion of the anomeric configuration to produce beta-glucose) [Norouzian 2005]; starch + H2O -> starch + beta-D-glucose [Norouzian 2005]; p-nitrophenyl-alpha-D-glucopyranoside + H2O -> p-nitrophenol + D-glucose [Kumar 2009]
Metals and ions in Mucor javanicus: Ba2+ (stimulates activity) [Kumar 2009]; Ca2+ (stimulates activity) [Kumar 2009]; Co2+ (stimulates activity) [Kumar 2009]; Cu2+ (inhibitor and activator) [Kumar 2009]; Fe2+ (stimulates activity) [Kumar 2009]; Mg2+ (stimulates activity) [Kumar 2009]; Mn2+ (inhibitor and activator) [Kumar 2009]; Na+ (stimulates activity) [Kumar 2009]; Sn2+ (stimulates activity) [Kumar 2009]; Zn2+ (inhibitor and activator) [Kumar 2009]
Inhibitors (-) in Mucor javanicus: 1,2,7-trihydroxyindolizidine [Kumar 2009]; 1,7-dihydroxyindolizidine [Kumar 2009]; 1-deoxynojirimycin [Kumar 2009]; 2-Amino-2-ethyl-1,3-propanediol [Kumar 2009]; 2-epilentiginosine [Kumar 2009]; 4-chloromercuribenzoate [Kumar 2009]; Ag+ [Kumar 2009]; Al3+ [Kumar 2009]; alpha-cyclodextrin [Kumar 2009]; amino alcohols [Kumar 2009]; beta-cyclodextrin [Kumar 2009]; Ca2+ [Kumar 2009]; castanospermine [Kumar 2009]; Cd2+ [Kumar 2009]; Cu2+ [Kumar 2009]; EDTA [Kumar 2009]; Fe3+ [Kumar 2009]; gamma-cyclodextrin [Kumar 2009]; Guanidine-HCl [Kumar 2009]; Hg2+ [Kumar 2009]; iodoacetate [Kumar 2009]; lentiginosine [Kumar 2009]; maltitol [Kumar 2009]; Mn2+ [Kumar 2009]; N-bromosuccinimide [Kumar 2009]; Ni2+ [Kumar 2009]; Pb2+ [Kumar 2009]; trestatin [Kumar 2009]; Tris [Kumar 2009]; Urea [Kumar 2009]; Zn2+ [Kumar 2009]
Localisation in Mucor javanicus: cell wall (the enzyme is adsorbed to the cell wall) [Norouzian 2005]; extracellular [Norouzian 2005]
Post-translational modification in Mucor javanicus: glycoprotein [Norouzian 2005]; glycoprotein (O-glycosylation) [Norouzian 2005]
Subunits in Mucor javanicus: the enzyme consists of a catalytic domain and a starch binding domain connected by an O-glycosylated peptide linker located at the N-terminus [Norouzian 2005]; fungal glucoamylases contain up to 7 subsites for substrate binding with highly varying affinity, the enzymes have two domains, namely a catalytic domain and a starch binding domain, the two domains are connected by an O-glycosylated polypeptide linker located at the N-terminus [Norouzian 2005]
Molecular weight in Mucor javanicus: 61000 Da (SDS-PAGE, assumed) [Kumar 2009]
pH optimum in Mucor javanicus: 5 [Kumar 2009]
Temperature optimum in Mucor javanicus: 50 °C [Kumar 2009]
Purification in Mucor javanicus: gel filtration [Kumar 2009]
Application in Mucor javanicus: food industry (ethanol production, production of sugars) [Kumar 2009]
Names used in Mucor javanicus: amyloglucosidase [Norouzian 2005]; GA [Norouzian 2005]; gamma-amylase [Norouzian 2005]; glucoamylase [Norouzian 2005, Kumar 2009]

Protein in Cephalosporium eichhorniae: studied in [Day 1978, Kumar 2009]
Substrates and products in Cephalosporium eichhorniae: amylopectin + H2O -> D-glucose + ? [Day 1978]; amylose + H2O -> glucose + ? [Day 1978]; p-nitrophenyl-alpha-D-glucopyranoside + H2O -> p-nitrophenol + D-glucose [Kumar 2009]
Metals and ions in Cephalosporium eichhorniae: Ba2+ (stimulates activity) [Kumar 2009]; Ca2+ (stimulates activity) [Kumar 2009]; Co2+ (stimulates activity) [Kumar 2009]; Cu2+ (inhibitor and activator) [Kumar 2009]; Fe2+ (stimulates activity) [Kumar 2009]; Mg2+ (stimulates activity) [Kumar 2009]; Mn2+ (inhibitor and activator) [Kumar 2009]; Na+ (stimulates activity) [Kumar 2009]; Sn2+ (stimulates activity) [Kumar 2009]; Zn2+ (inhibitor and activator) [Kumar 2009]
Inhibitors (-) in Cephalosporium eichhorniae: 1,2,7-trihydroxyindolizidine [Kumar 2009]; 1,7-dihydroxyindolizidine [Kumar 2009]; 1-deoxynojirimycin [Kumar 2009]; 2-Amino-2-ethyl-1,3-propanediol [Kumar 2009]; 2-epilentiginosine [Kumar 2009]; 4-chloromercuribenzoate [Kumar 2009]; Ag+ [Kumar 2009]; Al3+ [Kumar 2009]; alpha-cyclodextrin [Kumar 2009]; amino alcohols [Kumar 2009]; beta-cyclodextrin [Kumar 2009]; Ca2+ [Kumar 2009]; castanospermine [Kumar 2009]; Cd2+ [Kumar 2009]; Cu2+ [Kumar 2009]; EDTA [Kumar 2009]; Fe3+ [Kumar 2009]; gamma-cyclodextrin [Kumar 2009]; Guanidine-HCl [Kumar 2009]; Hg2+ [Kumar 2009]; iodoacetate [Kumar 2009]; lentiginosine [Kumar 2009]; maltitol [Kumar 2009]; Mn2+ [Kumar 2009]; N-bromosuccinimide [Kumar 2009]; Ni2+ [Kumar 2009]; Pb2+ [Kumar 2009]; trestatin [Kumar 2009]; Tris [Kumar 2009]; Urea [Kumar 2009]; Zn2+ [Kumar 2009]
Localisation in Cephalosporium eichhorniae: extracellular [Day 1978]
Post-translational modification in Cephalosporium eichhorniae: glycoprotein (contains 28% carbohydrate by weight) [Day 1978]; glycoprotein [Kumar 2009]
Subunits in Cephalosporium eichhorniae: monomer (1 * 26850, SDS-PAGE) [Day 1978]
Molecular weight in Cephalosporium eichhorniae: 26850 Da (sucrose density gradient centrifugation) [Day 1978]; 26850 Da (SDS-PAGE, assumed) [Kumar 2009]
pH optimum in Cephalosporium eichhorniae: 4.2 [Day 1978]; 4.6 [Kumar 2009]
Temperature optimum in Cephalosporium eichhorniae: 45-62 °C [Day 1978]; 46 °C [Kumar 2009]
pI in Cephalosporium eichhorniae: 3.25 [Kumar 2009]
Thermal stability in Cephalosporium eichhorniae: 70 °C (15 min, 50% inactivation) [Day 1978]
Purification in Cephalosporium eichhorniae: membrane filtration and gel filtration [Kumar 2009]
Application in Cephalosporium eichhorniae: food industry (ethanol production, production of sugars) [Kumar 2009]
Names used in Cephalosporium eichhorniae: glucoamylase [Kumar 2009]

Protein in Monascus purpureus: enzyme forms E1, E2, E3, E4, E4' and E5 [Dong 1996]; high glucoamylase-producing strain RY3410, two isozymes GA-I and GA-II [Tachibana 2007]; studied in [Yoshizaki 2010]
Natural substrates and products in Monascus purpureus: key enzyme in ripening and production of good taste in fermented tofu production, overview [Tachibana 2007]; soluble starch + H2O -> ? [Yoshizaki 2010]
Substrates and products in Monascus purpureus: amylopectin + H2O -> ? [Tachibana 2007]; amylose + H2O -> ? [Tachibana 2007]; glycogen + H2O -> ? [Tachibana 2007]; maltopentaose + H2O -> maltotetraose + beta-D-glucose (low activity) [Tachibana 2007]; maltose + H2O -> beta-D-glucose + D-glucose (substrate of isozyme GA-II, no activity with isozyme GA-I) [Tachibana 2007]; maltotetraose + H2O -> maltotriose + beta-D-glucose (low activity) [Tachibana 2007]; maltotriose + 2 H2O -> 3 beta-D-glucose [Tachibana 2007]; substrate specificities of isozymes GA-I and GA-II, cyclodextrins are poor substrates, overview [Tachibana 2007]; pullulan + H2O -> ? (low activity) [Tachibana 2007]; starch + H2O -> ? (soluble starch) [Tachibana 2007]
Metals and ions in Monascus purpureus: Co2+ (28% activation of isozyme GA-I at 1 mM, no effect on isozyme GA-II) [Tachibana 2007]; Cu2+ (10% activation of isozyme GA-I at 1 mM, no effect on isozyme GA-II) [Tachibana 2007]; Fe2+ (15% activation of isozyme GA-I at 1 mM, no effect on isozyme GA-II) [Tachibana 2007]; Sr2+ (10% activation of isozyme GA-I at 1 mM, no effect on isozyme GA-II) [Tachibana 2007]
Inhibitors (-) in Monascus purpureus: Ag+ (38% inhibition of isozyme GA-I, 14% inhibition of isozyme GA-II at 1 mM) [Tachibana 2007]; Al3+ (20% inhibition of isozyme GA-II at 1 mM) [Tachibana 2007]; Fe2+ (16% inhibition of isozyme GA-II at 1 mM) [Tachibana 2007]; Hg2+ (34% inhibition of isozyme GA-II, 49% inhibition of isozyme GA-I at 1 mM) [Tachibana 2007]; K+ (15% inhibition of isozyme GA-II at 1 mM) [Tachibana 2007]; Mn2+ (22% inhibition of isozyme GA-II at 1 mM) [Tachibana 2007]
KM in Monascus purpureus: 0.2 mM for soluble starch (pH 5.0, 37°C, isozyme GA-II) [Tachibana 2007]; 2.3 mM for amylose (pH 5.0, 37°C, isozyme GA-I) [Tachibana 2007]; 2.4 mM for amylose (pH 5.0, 37°C, isozyme GA-II) [Tachibana 2007]; 4 mM for soluble starch (pH 5.0, 37°C, isozyme GA-I) [Tachibana 2007]; 4.2 mM for amylopectin (pH 5.0, 37°C, isozyme GA-II) [Tachibana 2007]; 6.2 mM for glycogen (pH 5.0, 37°C, isozyme GA-II) [Tachibana 2007]; 17.1 mM for amylopectin (pH 5.0, 37°C, isozyme GA-I) [Tachibana 2007]
Specific activity in Monascus purpureus: 25.9 µmol/min/mg (purified isozyme 1, pH 5.5, 37°C) [Yoshizaki 2010]; 74.5 µmol/min/mg (purified isozyme 2, pH 5.5, 37°C) [Yoshizaki 2010]
Localisation in Monascus purpureus: extracellular (two isozymes GA-I and GA-II) [Tachibana 2007]
Source tissue in Monascus purpureus: influence of different culture conditions on enzyme production, overview. A solid barley plate is the most suitable for mycelial growth, but glucoamylase production per growth area does not differ according to the raw material. During enzyme production in red koji, reducing the temperature from 35°C to 25°C for 48 h in the late stages of growth results in 1.4fold higher glucoamylase production with a concomitant increase in protein stability [Yoshizaki 2010]; mycelium [Yoshizaki 2010]
Post-translational modification in Monascus purpureus: glycoprotein (enzyme form E3 contains 7% carbohydrate, enzyme form E4 contains 9% carbohydrate, enzyme form E4' contains 2.7% carbohydrate. Degree of N-glycosylation causes the conformational difference between the multiple forms of glucoamylase. Removal of N-linked sugar leeds to a significant thermostability decrease, wheras it has little effect on the catalytic activity) [Dong 1996]; glycoprotein (carbohydrate content of isozymes GA-I and GA-II is 15.0% and 16.2%, respectively) [Tachibana 2007]
Subunits in Monascus purpureus: x * 60000, isozyme GA-I, SDS-PAGE, x * 89000, isozyme GA-II, SDS-PAGE [Tachibana 2007]
Molecular weight in Monascus purpureus: 60000 Da (x * 60000, isozyme GA-I, SDS-PAGE, x * 89000, isozyme GA-II, SDS-PAGE) [Tachibana 2007]; 89000 Da (x * 60000, isozyme GA-I, SDS-PAGE, x * 89000, isozyme GA-II, SDS-PAGE) [Tachibana 2007]
pH optimum in Monascus purpureus: 5 (both isozymes GA-I and GA-II) [Tachibana 2007]; 5.1 (isozymes 1 and 2) [Yoshizaki 2010]
pH range in Monascus purpureus: 3.5-10 [Tachibana 2007]
Temperature optimum in Monascus purpureus: 50 °C (isozyme GA-I) [Tachibana 2007]; 65 °C (isozyme GA-II) [Tachibana 2007]; 37 °C (assay at) [Yoshizaki 2010]
pI in Monascus purpureus: 3.16 (isoelectric focusing, isozyme GA-I) [Tachibana 2007]; 3.18 (isoelectric focusing, isozyme GA-II) [Tachibana 2007]
pH stability in Monascus purpureus: 2.1-9.5 (purified isozyme 1) [Yoshizaki 2010]; 2.1-11.4 (purified isozyme 2) [Yoshizaki 2010]
Thermal stability in Monascus purpureus: removal of N-linked sugar led to a significant decrease in thermostability [Dong 1996]; 50 °C (2 h, about 50% loss of activity of enzyme form E4', about 15% loss of activity of enzyme form E4) [Dong 1996]; 40 °C (isozyme GA-I, stable up to) [Tachibana 2007]; 60 °C (isozyme GA-II, stable up to) [Tachibana 2007]; 50 °C (stable up to) [Yoshizaki 2010]
Purification in Monascus purpureus: native isozymes GA-I and GA-II [Tachibana 2007]
Application in Monascus purpureus: food industry (key enzyme in ripening and production of good taste in fermented tofu production, overview) [Tachibana 2007]
Names used in Monascus purpureus: glucoamylase [Tachibana 2007, Yoshizaki 2010]

Protein in Thermoactinomyces vulgaris: studied in [Ichikawa 2005a, Ichikawa 2004, Ichikawa 2005b]
Reaction and mechanism in Thermoactinomyces vulgaris: (alpha-D-glucopyranosyl-(1-4))n-alpha-D-glucopyranose + H2O = (alpha-D-glucopyranosyl-(1-4))n-1-alpha-D-glucopyranose + beta-D-glucopyranose (residue Trp622 is important in substrate binding rather than in determination of pH optimum, and probably does not interact with the catalytic base) [Ichikawa 2005b]
Substrates and products in Thermoactinomyces vulgaris: maltooligosaccharides + H2O -> maltooligosaccharides + beta-D-glucose (high activity) [Ichikawa 2005a]; starch + H2O -> starch + beta-D-glucose (soluble starch, very low activity) [Ichikawa 2005a, Ichikawa 2004]; maltoheptaose + H2O -> maltohexaose + D-glucose [Ichikawa 2004]; maltononaose + H2O -> maltooctaose + beta-D-glucose [Ichikawa 2004]; maltooctaose + H2O -> maltoheptaose + beta-D-glucose [Ichikawa 2004]; maltopentadecaose + H2O -> maltotetradecaose + beta-D-glucose (low activity) [Ichikawa 2004]; maltopentaose + H2O -> maltotetraose + beta-D-glucose (preferred substrate) [Ichikawa 2004]; maltose + H2O -> beta-D-glucose + D-glucose [Ichikawa 2004]; maltotetraose + H2O -> maltotriose + beta-D-glucose (preferred substrate) [Ichikawa 2004]; maltotriose + H2O -> maltose + beta-D-glucose [Ichikawa 2004]; no activity with pullulan, dextran, and isomaltose [Ichikawa 2004]; maltotetraose + H2O -> maltotriose + beta-D-glucose [Ichikawa 2005b]
KM in Thermoactinomyces vulgaris: kinetics, recombinant enzyme [Ichikawa 2004]; 0.101 mM for maltose (pH 6.5, 40°C, recombinant enzyme) [Ichikawa 2004]; 0.38 mM for amylotriose (pH 6.5, 40°C, recombinant enzyme) [Ichikawa 2004]; 1.03 mM for maltotetraose (pH 6.5, 40°C, recombinant enzyme) [Ichikawa 2004]; 3.94 mM for maltopentaose (pH 6.5, 40°C, recombinant enzyme) [Ichikawa 2004]; 7.43 mM for maltohexaose (pH 6.5, 40°C, recombinant enzyme) [Ichikawa 2004]; 7.59 mM for maltoheptaose (pH 6.5, 40°C, recombinant enzyme) [Ichikawa 2004]
kcat in Thermoactinomyces vulgaris: 1.6 s-1 for maltotetraose (pH 6.5, 40°C, recombinant enzyme) [Ichikawa 2004]; 16.9 s-1 for maltose (pH 6.5, 40°C, recombinant enzyme) [Ichikawa 2004]; 55 s-1 for maltohexaose (pH 6.5, 40°C, recombinant enzyme) [Ichikawa 2004]; 56.3 s-1 for maltopentaose (pH 6.5, 40°C, recombinant enzyme) [Ichikawa 2004]; 61.6 s-1 for maltoheptaose (pH 6.5, 40°C, recombinant enzyme) [Ichikawa 2004]; 70.7 s-1 for maltotetraose (pH 6.5, 40°C, recombinant enzyme) [Ichikawa 2004]; 76.4 s-1 for maltotriose (pH 6.5, 40°C, recombinant enzyme) [Ichikawa 2004]
Variants in Thermoactinomyces vulgaris: W622C (site-directed mutagenesis, the mutant enzyme shows slightly altered pH optimum and 87% reduced activity compared to the wild-type enzyme) [Ichikawa 2005b]; W622D (site-directed mutagenesis, the mutant enzyme shows slightly altered pH optimum and 95% reduced activity compared to the wild-type enzyme) [Ichikawa 2005b]; W622G (site-directed mutagenesis, the mutant enzyme shows slightly altered pH optimum and 95.7% reduced activity compared to the wild-type enzyme) [Ichikawa 2005b]; W622H (site-directed mutagenesis, the mutant enzyme shows slightly altered pH optimum and 48% reduced activity compared to the wild-type enzyme) [Ichikawa 2005b]; W622S (site-directed mutagenesis, the mutant enzyme shows slightly altered pH optimum and 83% reduced activity compared to the wild-type enzyme) [Ichikawa 2005b]
Subunits in Thermoactinomyces vulgaris: dimer [Ichikawa 2005a]
Molecular weight in Thermoactinomyces vulgaris: 155000 Da (gel filtration) [Ichikawa 2005a]
pH optimum in Thermoactinomyces vulgaris: 6.8 [Ichikawa 2004]; 6.2 (optimum of mutant W622D) [Ichikawa 2005b]; 6.4 (optimum of mutant W622G) [Ichikawa 2005b]; 6.5 (optimum of wild-type enzyme) [Ichikawa 2005b]; 6.6 (optimum of mutants W622C and W622S) [Ichikawa 2005b]; 6.8 (optimum of mutant W622H) [Ichikawa 2005b]
Temperature optimum in Thermoactinomyces vulgaris: 60 °C [Ichikawa 2004]; 40 °C (assay at) [Ichikawa 2005b]
pI in Thermoactinomyces vulgaris: 5.7 (isoelectric focusing) [Ichikawa 2005a]
pH stability in Thermoactinomyces vulgaris: 5.5-9.5 (stable, recombinant enzyme) [Ichikawa 2004]
Thermal stability in Thermoactinomyces vulgaris: 60 °C (stable up to) [Ichikawa 2004]; 68 °C (4.5% remaining activity) [Ichikawa 2004]; 70 °C (inactivation) [Ichikawa 2004]; 50 °C (30 min, mutants W622C and W622S, stable) [Ichikawa 2005b]
Crystal structure in Thermoactinomyces vulgaris: purified recombinant enzyme, hanging drop vapour diffusion method, 20°C, 0.0015 ml of 20 mg/ml enzyme solution is mixed with 0.0015 ml of reservoir solution containing 10% w/v PEG 5000 monomethyl ether, 186 mM D-glucose, 10 mM DTT, and 1.0 M lithium chloride, in 100 mM MES, pH 6.1, cryoprotection by 20% w/v PEG 6000, 20% v/v 2-methyl-2,4-pentanediol, 2.5 mM CaCl2, 40 mM MES, pH 6.1, X-ray diffraction structure determination and analysis at 3.3 A resolution [Ichikawa 2005a]
Cloning in Thermoactinomyces vulgaris: expression in Escherichia coli strain MV1184 [Ichikawa 2004]; expression of wild-type and mutant enzymes in Escherichia coli strain MV1184 [Ichikawa 2005b]
Purification in Thermoactinomyces vulgaris: recombinant enzyme from Escherichia coli strain MV1184 by heat treatment at 56°C for 30 min, two steps of ion exchange chromatography, and gel filtration [Ichikawa 2005a]; recombinant enzyme from Escherichia coli strain MV1184 by heat treatment at 50°C for 30 min, two steps of ion exchange chromatography, and gel filtration [Ichikawa 2004]
Names used in Thermoactinomyces vulgaris: GA [Ichikawa 2005a, Ichikawa 2004]; glucoamylase [Ichikawa 2005a, Ichikawa 2004, Ichikawa 2005b]; maltooligosaccharide-metabolizing enzyme [Ichikawa 2005a, Ichikawa 2004]; tGA [Ichikawa 2005a, Ichikawa 2004, Ichikawa 2005b]

Protein in Aspergillus sp.: studied in [Kumar 2009]
Substrates and products in Aspergillus sp.: p-nitrophenyl-alpha-D-glucopyranoside + H2O -> p-nitrophenol + D-glucose [Kumar 2009]
Metals and ions in Aspergillus sp.: Ba2+ (stimulates activity) [Kumar 2009]; Ca2+ (stimulates activity) [Kumar 2009]; Co2+ (stimulates activity) [Kumar 2009]; Cu2+ (inhibitor and activator) [Kumar 2009]; Fe2+ (stimulates activity) [Kumar 2009]; Mg2+ (stimulates activity) [Kumar 2009]; Mn2+ (inhibitor and activator) [Kumar 2009]; Na+ (stimulates activity) [Kumar 2009]; Sn2+ (stimulates activity) [Kumar 2009]; Zn2+ (inhibitor and activator) [Kumar 2009]
Inhibitors (-) in Aspergillus sp.: 1,2,7-trihydroxyindolizidine [Kumar 2009]; 1,7-dihydroxyindolizidine [Kumar 2009]; 1-deoxynojirimycin [Kumar 2009]; 2-Amino-2-ethyl-1,3-propanediol [Kumar 2009]; 2-epilentiginosine [Kumar 2009]; 4-chloromercuribenzoate [Kumar 2009]; Ag+ [Kumar 2009]; Al3+ [Kumar 2009]; alpha-cyclodextrin [Kumar 2009]; amino alcohols [Kumar 2009]; beta-cyclodextrin [Kumar 2009]; Ca2+ [Kumar 2009]; castanospermine [Kumar 2009]; Cd2+ [Kumar 2009]; Cu2+ [Kumar 2009]; EDTA [Kumar 2009]; Fe3+ [Kumar 2009]; gamma-cyclodextrin [Kumar 2009]; Guanidine-HCl [Kumar 2009]; Hg2+ [Kumar 2009]; iodoacetate [Kumar 2009]; lentiginosine [Kumar 2009]; maltitol [Kumar 2009]; Mn2+ [Kumar 2009]; N-bromosuccinimide [Kumar 2009]; Ni2+ [Kumar 2009]; Pb2+ [Kumar 2009]; trestatin [Kumar 2009]; Tris [Kumar 2009]; Urea [Kumar 2009]; Zn2+ [Kumar 2009]
Post-translational modification in Aspergillus sp.: glycoprotein [Kumar 2009]
Molecular weight in Aspergillus sp.: 76000 Da (SDS-PAGE, assumed) [Kumar 2009]
pH range in Aspergillus sp.: 4-7.1 [Kumar 2009]
Temperature optimum in Aspergillus sp.: 45 °C [Kumar 2009]
Purification in Aspergillus sp.: ammonium sulfate precipitation, gel filtration and ion exchange [Kumar 2009]
Application in Aspergillus sp.: food industry (ethanol production, production of sugars) [Kumar 2009]
Names used in Aspergillus sp.: glucoamylase [Kumar 2009]

Protein in Lactobacillus amylovorus: studied in [Kumar 2009]
Substrates and products in Lactobacillus amylovorus: p-nitrophenyl-alpha-D-glucopyranoside + H2O -> p-nitrophenol + D-glucose [Kumar 2009]
Metals and ions in Lactobacillus amylovorus: Ba2+ (stimulates activity) [Kumar 2009]; Ca2+ (stimulates activity) [Kumar 2009]; Co2+ (stimulates activity) [Kumar 2009]; Cu2+ (inhibitor and activator) [Kumar 2009]; Fe2+ (stimulates activity) [Kumar 2009]; Mg2+ (stimulates activity) [Kumar 2009]; Mn2+ (inhibitor and activator) [Kumar 2009]; Na+ (stimulates activity) [Kumar 2009]; Sn2+ (stimulates activity) [Kumar 2009]; Zn2+ (inhibitor and activator) [Kumar 2009]
Inhibitors (-) in Lactobacillus amylovorus: 1,2,7-trihydroxyindolizidine [Kumar 2009]; 1,7-dihydroxyindolizidine [Kumar 2009]; 1-deoxynojirimycin [Kumar 2009]; 2-Amino-2-ethyl-1,3-propanediol [Kumar 2009]; 2-epilentiginosine [Kumar 2009]; 4-chloromercuribenzoate [Kumar 2009]; Ag+ [Kumar 2009]; Al3+ [Kumar 2009]; alpha-cyclodextrin [Kumar 2009]; amino alcohols [Kumar 2009]; beta-cyclodextrin [Kumar 2009]; Ca2+ [Kumar 2009]; castanospermine [Kumar 2009]; Cd2+ [Kumar 2009]; Cu2+ [Kumar 2009]; EDTA [Kumar 2009]; Fe3+ [Kumar 2009]; gamma-cyclodextrin [Kumar 2009]; Guanidine-HCl [Kumar 2009]; Hg2+ [Kumar 2009]; iodoacetate [Kumar 2009]; lentiginosine [Kumar 2009]; maltitol [Kumar 2009]; Mn2+ [Kumar 2009]; N-bromosuccinimide [Kumar 2009]; Ni2+ [Kumar 2009]; Pb2+ [Kumar 2009]; trestatin [Kumar 2009]; Tris [Kumar 2009]; Urea [Kumar 2009]; Zn2+ [Kumar 2009]
Molecular weight in Lactobacillus amylovorus: 47000 Da (SDS-PAGE, assumed) [Kumar 2009]
pH optimum in Lactobacillus amylovorus: 6 [Kumar 2009]
Temperature optimum in Lactobacillus amylovorus: 45 °C [Kumar 2009]
pI in Lactobacillus amylovorus: 4.39 [Kumar 2009]
Purification in Lactobacillus amylovorus: ion exchange, gel filtration [Kumar 2009]
Application in Lactobacillus amylovorus: food industry (ethanol production, production of sugars) [Kumar 2009]
Names used in Lactobacillus amylovorus: glucoamylase [Kumar 2009]

Protein in Thielaviopsis paradoxa: studied in [Kumar 2009]
Substrates and products in Thielaviopsis paradoxa: p-nitrophenyl-alpha-D-glucopyranoside + H2O -> p-nitrophenol + D-glucose [Kumar 2009]
Metals and ions in Thielaviopsis paradoxa: Ba2+ (stimulates activity) [Kumar 2009]; Ca2+ (stimulates activity) [Kumar 2009]; Co2+ (stimulates activity) [Kumar 2009]; Cu2+ (inhibitor and activator) [Kumar 2009]; Fe2+ (stimulates activity) [Kumar 2009]; Mg2+ (stimulates activity) [Kumar 2009]; Mn2+ (inhibitor and activator) [Kumar 2009]; Na+ (stimulates activity) [Kumar 2009]; Sn2+ (stimulates activity) [Kumar 2009]; Zn2+ (inhibitor and activator) [Kumar 2009]
Inhibitors (-) in Thielaviopsis paradoxa: 1,2,7-trihydroxyindolizidine [Kumar 2009]; 1,7-dihydroxyindolizidine [Kumar 2009]; 1-deoxynojirimycin [Kumar 2009]; 2-Amino-2-ethyl-1,3-propanediol [Kumar 2009]; 2-epilentiginosine [Kumar 2009]; 4-chloromercuribenzoate [Kumar 2009]; Ag+ [Kumar 2009]; Al3+ [Kumar 2009]; alpha-cyclodextrin [Kumar 2009]; amino alcohols [Kumar 2009]; beta-cyclodextrin [Kumar 2009]; Ca2+ [Kumar 2009]; castanospermine [Kumar 2009]; Cd2+ [Kumar 2009]; Cu2+ [Kumar 2009]; EDTA [Kumar 2009]; Fe3+ [Kumar 2009]; gamma-cyclodextrin [Kumar 2009]; Guanidine-HCl [Kumar 2009]; Hg2+ [Kumar 2009]; iodoacetate [Kumar 2009]; lentiginosine [Kumar 2009]; maltitol [Kumar 2009]; Mn2+ [Kumar 2009]; N-bromosuccinimide [Kumar 2009]; Ni2+ [Kumar 2009]; Pb2+ [Kumar 2009]; trestatin [Kumar 2009]; Tris [Kumar 2009]; Urea [Kumar 2009]; Zn2+ [Kumar 2009]
Post-translational modification in Thielaviopsis paradoxa: glycoprotein [Kumar 2009]
Molecular weight in Thielaviopsis paradoxa: 77000 Da (SDS-PAGE, assumed, value about) [Kumar 2009]
pH range in Thielaviopsis paradoxa: 5-6 [Kumar 2009]
Temperature optimum in Thielaviopsis paradoxa: 50 °C [Kumar 2009]
Purification in Thielaviopsis paradoxa: precipitation with PEG, affinity chromatography, chromatofocusing [Kumar 2009]
Application in Thielaviopsis paradoxa: food industry (ethanol production, production of sugars) [Kumar 2009]
Names used in Thielaviopsis paradoxa: glucoamylase [Kumar 2009]

Protein in Caldanaerobacter subterraneus subsp. tengcongensis MB4: studied in [Zheng 2010]
Substrates and products in Caldanaerobacter subterraneus subsp. tengcongensis MB4: isomaltose + H2O -> D-glucose + ? (assay at pH 5.0, 75°C, reaction stopped by boiling at 100°C for 3 min) [Zheng 2010]; maltoheptaose + H2O -> D-glucose + ? (assay at pH 5.0, 75°C, reaction stopped by boiling at 100°C for 3 min) [Zheng 2010]; maltohexaose + H2O -> D-glucose + ? (assay at pH 5.0, 75°C, reaction stopped by boiling at 100°C for 3 min) [Zheng 2010]; maltopentaose + H2O -> D-glucose + ? (assay at pH 5.0, 75°C, reaction stopped by boiling at 100°C for 3 min) [Zheng 2010]; maltose + H2O -> D-glucose + ? (assay at pH 5.0, 75°C, reaction stopped by boiling at 100°C for 3 min) [Zheng 2010]; maltotetraose + H2O -> D-glucose + ? (assay at pH 5.0, 75°C, reaction stopped by boiling at 100°C for 3 min) [Zheng 2010]; maltotriose + H2O -> D-glucose + ? (assay at pH 5.0, 75°C, reaction stopped by boiling at 100°C for 3 min) [Zheng 2010]
Metals and ions in Caldanaerobacter subterraneus subsp. tengcongensis MB4: Ca2+ (slight increase in enzyme activtiy) [Zheng 2010]; Mn2+ (slight increase in enzyme activity) [Zheng 2010]
Inhibitors (-) in Caldanaerobacter subterraneus subsp. tengcongensis MB4: Cu2+ [Zheng 2010]; EDTA [Zheng 2010]; Pb2+ [Zheng 2010]; Zn2+ [Zheng 2010]
KM in Caldanaerobacter subterraneus subsp. tengcongensis MB4: 1.35 mM for maltotetraose (pH 5.0, 75°C) [Zheng 2010]; 1.63 mM for maltopentaose (pH 5.0, 75°C) [Zheng 2010]; 1.88 mM for maltohexaose (pH 5.0, 75°C) [Zheng 2010]; 1.93 mM for maltotriose (pH 5.0, 75°C) [Zheng 2010]; 2.21 mM for maltoheptaose (pH 5.0, 75°C) [Zheng 2010]; 2.41 mM for isomaltose (pH 5.0, 75°C) [Zheng 2010]; 13.4 mM for maltose (pH 5.0, 75°C) [Zheng 2010]
kcat in Caldanaerobacter subterraneus subsp. tengcongensis MB4: 10.7 s-1 for isomaltose (pH 5.0, 75°C) [Zheng 2010]; 149 s-1 for maltose (pH 5.0, 75°C) [Zheng 2010]; 343 s-1 for maltoheptaose (pH 5.0, 75°C) [Zheng 2010]; 368 s-1 for maltotriose (pH 5.0, 75°C) [Zheng 2010]; 459 s-1 for maltohexaose (pH 5.0, 75°C) [Zheng 2010]; 460 s-1 for maltotetraose (pH 5.0, 75°C) [Zheng 2010]; 518 s-1 for maltopentaose (pH 5.0, 75°C) [Zheng 2010]
kcat/KM in Caldanaerobacter subterraneus subsp. tengcongensis MB4: 4.44 mM-1 s-1 for isomaltose (pH 5.0, 75°C) [Zheng 2010]; 11.1 mM-1 s-1 for maltose (pH 5.0, 75°C) [Zheng 2010]; 155 mM-1 s-1 for maltoheptaose (pH 5.0, 75°C) [Zheng 2010]; 191 mM-1 s-1 for maltotriose (pH 5.0, 75°C) [Zheng 2010]; 244 mM-1 s-1 for maltohexaose (pH 5.0, 75°C) [Zheng 2010]; 318 mM-1 s-1 for maltopentaose (pH 5.0, 75°C) [Zheng 2010]; 341 mM-1 s-1 for maltotetraose (pH 5.0, 75°C) [Zheng 2010]
Specific activity in Caldanaerobacter subterraneus subsp. tengcongensis MB4: 80 µmol/min/mg [Zheng 2010]; 175 µmol/min/mg (after purification) [Zheng 2010]
Subunits in Caldanaerobacter subterraneus subsp. tengcongensis MB4: monomer [Zheng 2010]
Molecular weight in Caldanaerobacter subterraneus subsp. tengcongensis MB4: 77000 Da [Zheng 2010]
pH optimum in Caldanaerobacter subterraneus subsp. tengcongensis MB4: 5 [Zheng 2010]
Temperature optimum in Caldanaerobacter subterraneus subsp. tengcongensis MB4: 75 °C [Zheng 2010]
pH stability in Caldanaerobacter subterraneus subsp. tengcongensis MB4: 5-7 (above and below abruptly loss of enzyme activity) [Zheng 2010]
Thermal stability in Caldanaerobacter subterraneus subsp. tengcongensis MB4: 75 °C (no activity loss after incubation at 75°C for 6 h, half life at 80°C 2.6 h) [Zheng 2010]
Cloning in Caldanaerobacter subterraneus subsp. tengcongensis MB4: expression in Escherichia coli [Zheng 2010]
Purification in Caldanaerobacter subterraneus subsp. tengcongensis MB4: partially purification to 30fold homogeneity by heat treatment and gel filtration chromatography [Zheng 2010]
Names used in Caldanaerobacter subterraneus subsp. tengcongensis MB4: glucoamylase [Zheng 2010]; TtcGA [Zheng 2010]

References:
[Day 1978] Day, D.F. A thermophilic glucoamylase from Cephalosporium eichhorniae (1978), Curr. Microbiol., 1, 181-184.
[Dong 1996] Dong, Z.Y.; Yang, S.J.; Jin, C.; Zhang, S.Z. Effect of N-linked oligosaccharide on the conformation and propeties of glucoamylase from Monascus rubiginosus (1996), Ann. N. Y. Acad. Sci., 799, 193-196.
[Ichikawa 2005a] Ichikawa, K.; Tonozuka, T.; Mizuno, M.; Tanabe, Y.; Kamitori, S.; Nishikawa, A.; Sakano, Y. Crystallization and preliminary X-ray analysis of Thermoactinomyces vulgaris R-47 maltooligosaccharide-metabolizing enzyme homologous to glucoamylase (2005), Acta Crystallogr. Sect. F, 61, 302-304.
[Kim 2004] Kim, M.S.; Park, J.T.; Kim, Y.W.; Lee, H.S.; Nyawira, R.; Shin, H.S.; Park, C.S.; Yoo, S.H.; Kim, Y.R.; Moon, T.W.; Park, K.H. Properties of a novel thermostable glucoamylase from the hyperthermophilic archaeon Sulfolobus solfataricus in relation to starch processing (2004), Appl. Environ. Microbiol., 70, 3933-3940.
[Ichikawa 2004] Ichikawa, K.; Tonozuka, T.; Uotsu-Tomita, R.; Akeboshi, H.; Nishikawa, A.; Sakano, Y. Purification, characterization, and subsite affinities of Thermoactinomyces vulgaris R-47 maltooligosaccharide-metabolizing enzyme homologous to glucoamylases (2004), Biosci. Biotechnol. Biochem., 68, 413-420.
[Norouzian 2005] Norouzian, D.; Akbarzadeh, A.; Scharer, J.M.; Moo Young, M. Fungal glucoamylases (2005), Biotechnol. Adv., 24, 80-85.
[Ichikawa 2005b] Ichikawa, K.; Tonozuka, T.; Mizuno, M; Nishikawa, A.; Sakano, Y. Site-directed mutagenesis of tryptophan 622 of Thermoactinomyces vulgaris R-47 glucoamylase: pH optima and activities of five mutants (2005), J. Appl. Glycosci., 52, 277-279.
[Tachibana 2007] Tachibana, S.; Yasuda, M. Purification and characterization of heterogeneous glucoamylases from Monascus purpureus (2007), Biosci. Biotechnol. Biochem., 71, 2573-2576.
[Zheng 2010] Zheng, Y.; Xue, Y.; Zhang, Y.; Zhou, C.; Schwaneberg, U.; Ma, Y. Cloning, expression, and characterization of a thermostable glucoamylase from Thermoanaerobacter tengcongensis MB4 (2010), Appl. Microbiol. Biotechnol., 87, 225-233.
[Kumar 2009] Kumar, P.; Satyanarayana, T. Microbial glucoamylases: characteristics and applications (2009), Crit. Rev. Biotechnol., 29, 225-255.
[Yoshizaki 2010] Yoshizaki, Y.; Susuki, T.; Takamine, K.; Tamaki, H.; Ito, K.; Sameshima, Y. Characterization of glucoamylase and alpha-amylase from Monascus anka: enhanced production of alpha-amylase in red koji (2010), J. Biosci. Bioeng., 110, 670-674.